Pathway figure: Working model of molecular mechanism(s) by which chronic Pb2+ exposure disrupts synapse formation and plasticity in developing hippocampal neurons
Paper: Molecular Neurobiology of Lead (Pb2+): Effects on Synaptic Function. April P. Neal, et al. Mol Neurobiol. ;42(3):151-160. PMC3076195, SF1
Text mining of the figure suggests these Homo sapiens genes: NTRK2, GRIN2A, GRIN2B, FYN, SYNM, BDNF, BDNF-AS, CREB1, CREB3, CREB5, CREB3L1, CREB3L2, CREB3L3, CREB3L4, CREM, ATF1, ATF2, SMR3B

Caption: Working model of molecular mechanism(s) by which chronic Pb2+ exposure disrupts synapse formation and plasticity in developing hippocampal neurons. Green arrows indicate normal processes; red arrows indicate Pb2+-impaired processes. In normal glutamatergic synapses, glutamatergic vesicles undergo Ca2+-dependent fusion with the plasma membrane in response to presynaptic signals (a). This process is mediated by the interaction with the v-SNARE Synaptobrevin and the t-SNAREs Syntaxin or SNAP-25. As a result of vesicular fusion, glutamate (Glu) is released from presynaptic terminals, resulting in NMDAR activation (b). Ca2+ enters the postsynaptic cell through synaptic NMDARs, activating downstream intracellular pathways. Under normal conditions, the predominant NMDARs at mature synapses are NR2A-NMDARs, which are linked to CREB phosphorylation (c). Activity-dependent CREB activation results in transcription of BDNF, which is transported and released in an activity-dependent retrograde fashion. Secreted BDNF interacts with the tropomyosin-related kinase receptor B (TrkB) (d). In the presynaptic neuron, BDNF activation of TrkB increases the number of docked vesicles and enhances vesicular release, as well as increases the incorporation of Syn and Syb into synaptic vesicles (e). During chronic Pb2+ exposure, however, Ca2+ influx through synaptic NMDAR is inhibited []. This causes a reduction in NR2A-NMDARs while NR2B-NMDARs are increased, possibly at extrasynaptic sites. As a result of reduced NR2A-NMDAR activation, NR2B-NMDARs are operational and are coupled to a CREB shut-off pathway. Reduced CREB signaling during Pb2+ exposure may result in decreased BDNF protein levels []. BDNF secretion is impaired during Pb2+ exposure [], resulting in reduced activation of presynaptic TrkB receptors by BDNF []. Without positive feedback, there is reduced incorporation of synaptic vesicle proteins Syn and Syb and impaired vesicular release that can be rescued by exogenous addition of BDNF
